One subsystem of iEC1372_W3110, a genome-scale metabolic model of Escherichia coli str. K-12 substr. W3110: 13 reactions and 25 genes.
The model file names no subsystems; reactions are grouped by the subsystem or pathway that their identifiers have in BiGG, VMH, KEGG or MetaCyc, so a group may be only a fragment of its pathway.

1. Alanyl aminopeptidase (cys-gly), EC 3.4.11.2, 3.4.13.18, 3.4.11.23, 3.4.11.1, 3.4.13.-
   Cys Gly + H2O -> L-Cysteine + Glycine  (cytosol)
   Genes: Y7U_RS01210 or pepN or Y7U_RS22145 or Y7U_RS13155

2. Cysteine Desulfhydrase, EC 4.4.1.28, 4.4.1.8, 4.4.1.1
   L-Cysteine + H2O -> Hydrogen sulfide + Ammonium + Pyruvate  (cytosol)
   Genes: tnaA or Y7U_RS15600

3. Cysteine synthase, EC 2.5.1.47, 2.5.1.65
   O-Acetyl-L-serine + Hydrogen sulfide -> Acetate + L-Cysteine + H+  (cytosol)
   Genes: Y7U_RS12635 or cysM

4. D-cysteine desulfhydrase, EC 4.4.1.15
   D-Cysteine + H2O -> Hydrogen sulfide + Ammonium + Pyruvate  (cytosol)
   Genes: Y7U_RS10065

5. L-cysteine sulfinic acid desulfurase, EC 4.1.1.12, 4.4.1.1
   3-Sulfino-L-alanine + 2 H+ -> L-Alanine + Sulfur dioxide  (cytosol)
   Genes: Y7U_RS14600

6. Sulfate adenyltransferase, EC 2.7.7.4
   ATP + GTP + H2O + Sulfate -> Adenosine 5'-phosphosulfate + GDP + Phosphate + Diphosphate  (cytosol)
   Genes: cysN and Y7U_RS14305

7. Adenylyl-sulfate kinase, EC 2.7.1.25
   Adenosine 5'-phosphosulfate + ATP -> ADP + H+ + 3'-Phosphoadenylyl sulfate  (cytosol)
   Genes: Y7U_RS14295

8. Phosphoadenylyl-sulfate reductase (thioredoxin), EC 1.8.4.8
   3'-Phosphoadenylyl sulfate + Reduced thioredoxin -> 2 H+ + Adenosine 3',5'-bisphosphate + Sulfite + Oxidized thioredoxin  (cytosol)
   Genes: (Y7U_RS14355 and Y7U_RS13480) or (Y7U_RS14355 and trxA)

9. 3',5'-bisphosphate nucleotidase, EC 3.1.3.7, 3.1.3.97
   H2O + Adenosine 3',5'-bisphosphate -> AMP + Phosphate  (cytosol)
   Genes: Y7U_RS21925

10. Sulfite reductase (NADPH2), EC 1.8.1.2
   5 H+ + 3 NADPH + Sulfite -> 3 H2O + Hydrogen sulfide + 3 NADP+  (cytosol)
   Genes: Y7U_RS14360 and cysJ

11. Phosphoadenylyl-sulfate reductase (glutaredoxin), EC 1.8.4.8
   Glutaredoxin (reduced) + 3'-Phosphoadenylyl sulfate -> Glutaredoxin (oxidized) + 2 H+ + Adenosine 3',5'-bisphosphate + Sulfite  (cytosol)
   Genes: (Y7U_RS14355 and Y7U_RS04410) or (Y7U_RS14355 and Y7U_RS05560) or (Y7U_RS14355 and Y7U_RS08670) or (Y7U_RS14355 and Y7U_RS19065)

12. Serine O-acetyltransferase, EC 2.3.1.30
   Acetyl-CoA + L-Serine <-> O-Acetyl-L-serine + CoA  (cytosol)
   Genes: cysE

13. 3-mercaptopyruvate sulfurtransferase, EC 2.8.1.2
   Hydrogen cyanide + Mercaptopyruvate -> H+ + Pyruvate + Thiocyanate  (cytosol)
   Genes: sseA

Subsystem: Cysteine Metabolism